Organism: Oryza sativa

Steps in order:

Reaction 1: Pyridoxamine--pyruvate aminotransferase
Inputs: PYR + PXA
Outputs: L-Ala + PXL
Takes place in: cytosol
Pyridoxamine is combined with pyruvate to create pyridoxal by enzymatic activity of an unkown gene product.
Where:
  PYR = pyruvate
  PXA = pyridoxamine
  L-Ala = L-alanine zwitterion
  PXL = pyridoxal
Leads to: step 2

Reaction 2: Pyridoxal kinase
Inputs: ATP + PXL
Outputs: ADP + PXLP
Takes place in: cytosol
Catalysed by: pyridoxal kinase (LOC_OS12G40830.1) (Os12g0600400), pyridoxal kinase activity (EC 2.7.1.35)
Pyridoxal is converted into pyridoxal 5'-phosphate by enzymatic activity of pyridoxal kinase.
Where:
  PXLP = pyridoxal 5'-phosphate(2-)

Members (1): Os12g0600400

Pathway: Pyridoxamine anabolism
Plant Reactome R-OSA-1119303

Part of: Cofactor biosyntheses

pyridoxamine anabolism
Developed by Gramene.org